MIBiG BGC0003351: Capreomycin IA, Capreomycin IB, Capreomycin IIA, Capreomycin IIB

Organism: Saccharothrix mutabilis subsp. capreolus (NCBI taxon 66854)
Biosynthetic class: NRPS, Type I (release by macrolactamization [doi:10.1128/aem.00485-07])
Locus: EF472579.1, positions 1-44141. Evidence linking the locus to the compound: Heterologous expression [doi:10.1128/AEM.00485-07]
Annotation: completeness unknown, quality questionable.

Compounds
Capreomycin IA: C19H32N12O7, 540.2500 Da; SMILES OC[C@@H](C(N[C@H](C(N/C1=C\NC(N)=O)=O)CN)=O)NC([C@H](CNC([C@@H](NC1=O)[C@H](N2)CCNC2=N)=O)N)=O; bioactivity: Antibiotic (antibacterial) (tested, not observed); structure evidence: NMR [doi:10.1021/jo00045a039]
Capreomycin IB: C19H32N12O6, 524.2600 Da; SMILES CC(C(N[C@H](C(N/C1=C\NC(N)=O)=O)CN)=O)NC([C@H](CNC([C@@H](NC1=O)[C@H](N2)CCNC2=N)=O)N)=O; bioactivity: Antibiotic (antibacterial) (tested, not observed); structure evidence: NMR [doi:10.1021/jo00045a039]
Capreomycin IIA:  C25H44N14O8, 668.3500 Da; SMILES OC[C@@H](C(N[C@H](C(N/C1=C\NC(N)=O)=O)CNC(CC(CCCN)N)=O)=O)NC([C@H](CNC([C@@H](NC1=O)[C@@H](N2)CCNC2=N)=O)N)=O; bioactivity: Antibiotic (antibacterial) (tested, not observed); structure evidence: NMR [doi:10.1021/jo00045a039]
Capreomycin IIB: C25H44N14O7, 652.3500 Da; SMILES CC(C(N[C@H](C(N/C1=C\NC(N)=O)=O)CNC(CC(CCCN)N)=O)=O)NC([C@H](CNC([C@@H](NC1=O)[C@@H](N2)CCNC2=N)=O)N)=O; bioactivity: Antibiotic (antibacterial); structure evidence: NMR [doi:10.1021/jo00045a039]

References: doi:10.1128/AEM.00485-07, doi:10.1128/aem.00485-07, doi:10.1021/jo00045a039